Pathway: UMP biosynthesis via de novo pathway
Organism: Thermobifida fusca (strain YX)

Class: Pyrimidine metabolism

Sub-pathway: (S)-dihydroorotate from bicarbonate
Step 2 of 3: Aspartate carbamoyltransferase catalytic subunit, gene pyrB (Tfu_1054), UniProt Q47R25, EC 2.1.3.2
  carbamoyl phosphate + L-aspartate = N-carbamoyl-L-aspartate + phosphate + H(+) [RHEA:20013]
  Function: Catalyzes the condensation of carbamoyl phosphate and aspartate to form carbamoyl aspartate and inorganic phosphate, the committed step in the de novo pyrimidine nucleotide biosynthesis pathway.
  Evidence for the pathway: by sequence model

Sub-pathway: orotate from (S)-dihydroorotate (quinone route)
Step 1 of 1: Dihydroorotate dehydrogenase (quinone), gene pyrD (Tfu_0927), UniProt Q47RF2, EC 1.3.5.2
  (S)-dihydroorotate + a quinone = orotate + a quinol [RHEA:30187]
  Cofactors: FMN
  Location: Cell membrane; Peripheral membrane protein
  Evidence for the pathway: by sequence model

Sub-pathway: UMP from orotate
Step 2 of 2: Orotidine 5'-phosphate decarboxylase, gene pyrF (Tfu_1060), UniProt Q47R19, EC 4.1.1.23
  orotidine 5'-phosphate + H(+) = UMP + CO2 [RHEA:11596]
  Evidence for the pathway: by sequence model
